1-deoxy-D-xylulose 5-phosphate biosynthesis in Shewanella frigidimarina (strain NCIMB 400)

Class: Metabolic intermediate biosynthesis

Sub-pathway: 1-deoxy-D-xylulose 5-phosphate from D-glyceraldehyde 3-phosphate and pyruvate
Step 1 of 1: 1-deoxy-D-xylulose-5-phosphate synthase, gene dxs (Sfri_2790), UniProt Q07ZD4, EC 2.2.1.7
  D-glyceraldehyde 3-phosphate + pyruvate + H(+) = 1-deoxy-D-xylulose 5-phosphate + CO2 [RHEA:12605]
  Cofactors: Mg(2+), thiamine diphosphate
  Function: Catalyzes the acyloin condensation reaction between C atoms 2 and 3 of pyruvate and glyceraldehyde 3-phosphate to yield 1-deoxy-D-xylulose-5-phosphate (DXP).
  Evidence for the pathway: by sequence model
